The Putative Firmicute Phage Holin (YvrJ) Family (TC 1.E.62)
============================================================

Transporter Classification Database family. Class 1: Channels/Pores; subclass 1.E: Holins.

The Putative Firmicute Phage Holin (YvrJ) Family

The YvrJ putative holin family is a very large family of small proteins, all of which have a single N-terminal TMS. Most are of between 40 and 60 aas in length. They have been annotated as holins, but most are annotated as members of the YvrJ family